Automatic matches of the figure's words to Homo sapiens gene names (unchecked): SLC26A4, NKX2-1

Caption: The genes identified in this study, phytoene synthase (PSY), phytoene desaturase (PDS), ξ-carotene desaturase (ZDS), lycopene β-cyclase (LCYB), β-carotene hydroxylase (BCH), lutein deficient-like (LTL), zeaxanthin epoxidase (ZEP), violaxanthin de-epoxidase (VDE) and violaxanthin de-epoxidase-like (VDL), are indicated. The BCH-encoding gene is absent in the P. tricornutum genome, ZEP3 and VDL2 are absent in the T. pseudonana genome. The two xanthophyll cycles are boxed, A) the violaxanthin cycle and B) the diadinoxanthin cycle. α-carotene and lutein are not produced by diatoms. Dashed arrows indicate hypothetical conversion steps, according to Lohr and Wilhelm (1999, 2001).
Paper: Evolutionary Origins and Functions of the Carotenoid Biosynthetic Pathway in Marine Diatoms. Sacha Coesel, et al. PLoS One. 2008;3(8):e2896. PMC2483416, F1
Pathway figure: Evolutionary Origins and Functions of the Carotenoid Biosynthetic Pathway in Marine Diatoms
